Reaction: Periplasmic O antigen group O:1 3 19 polysaccharide with a short chain length (15 repeat units) + 4 undecaprenyl diphosphate = 5 Periplasmic O antigen group O:1 3 19 repeat unit on undecaprenyl diphosphate carrier
Not balanced or not checked.
Compounds:
- Periplasmic O antigen group O:1 3 19 polysaccharide with a short chain length (15 repeat units) (MNXM1092302; biggM:OA1_3_19_ST)
- undecaprenyl diphosphate (MNXM1364680; chebi:53042), C55H92O7P2, charge 0, SMILES CC(C)=CCCC(C)=CCCC(C)=CCCC(C)=CCCC(C)=CCCC(C)=CCCC(C)=CCCC(C)=CCCC(C)=CCCC(C)=CCCC(C)=CCOP(=O)(O)OP(=O)(O)O
- Periplasmic O antigen group O:1 3 19 repeat unit on undecaprenyl diphosphate carrier (MNXM1094350; biggM:udcdpgal_a1_3_rmn_a1_4_man)

The same reaction in each source database:
- BiGG: 4 Undecaprenyl diphosphate + Periplasmic O antigen group O:1 3 19 polysaccharide with a short chain length (15 repeat units) = 5 Periplasmic O antigen group O:1 3 19 repeat unit on undecaprenyl diphosphate carrier

Names: O-antigen group O:1 3 19 polymerase yielding a short O antigen length (15 repeat units)

Source identifiers: BiGG OA1_3_19PST
MetaNetX MNXR159868
